Hyp(4-b1)Ara[(2-b1)Ara(2-a1)Gal(2-b1)Ara](3-a1)Gal (cpd30128) in ModelSEED biochemistry

Formed in:
- UDP-galactose + Hyp(4-b1)Ara(2-b1)Ara(2-a1)Gal(5-b1)Ara <=> UDP + Hyp(4-b1)Ara[(2-b1)Ara(2-a1)Gal(2-b1)Ara](3-a1)Gal (rxn35328)
- UDP-L-arabinose + Hyp(4-b1)Ara(2-b1)Ara[(2-a1)Gal](3-a1)Gal <=> UDP + Hyp(4-b1)Ara[(2-b1)Ara(2-a1)Gal(2-b1)Ara](3-a1)Gal (rxn35335)